Iodides (cpd27313) in ModelSEED biochemistry

formula IR, charge 0; SMILES *I

Synonyms: an iodo organic compound

MetaCyc Iodides

Formed in:
- H2O2 + 2 H+ + I- + RH <=> 2 H2O + Iodides (rxn21648, EC 1.11.1.-)
- H2O2 + 2 H+ + I- + RH <=> 2 H2O + Iodides (rxn46793)